GALK1 deficiency in galactose degradation
KEGG network element N00850, Homo sapiens
Type: Variant

[Definition]
Gal -- GALM >> GALK1*

[Steps]
1. Gal (D-Galactose) is processed by GALM.
2. The mutant GALK1* fails to act on the product of GALM.

[Variants]
* 2584v1 (GALK1*)  GALK1 deficiency

[Metabolites]
* D-Galactose (C00124)

[Genes]
* GALM; galactose mutarotase (GeneID 130589)
* GALK1; galactokinase 1 (GeneID 2584)

[Network maps]
* Galactose degradation (nt06023)

[Diseases]
* Galactosemia (H00070)
* Galactokinase deficiency (H02009)

[References]
* Stambolian D et al. Cloning of the galactokinase cDNA and identification of mutations in two families with cataracts. Nat Genet 10:307-12 (1995) PMID:7670469
